Caption: Schematic representation of the metabolic pathway of Oestradiol. CYP1B1, a Phase I enzyme, codified by the CYP1B1 gene, leads to 4-OH-E2 production. The Phase II enzymes, COMT, codified by the COMT gene, and GSTM1/GSTT1, codified by GSTM1 and GSTT1 genes, respectively, inactivate the estrogen catechol, semiquinone and quinone, diminishing DNA adducts formation. MTHFR, an enzyme of the folate metabolism, catalyzes 5,10-methylenetetrahydrofolate to 5-methyltetrahydrofolate, which allows the remethylation of homocysteine to methionine, a precursor of S-adenosylmethionine (SAM). SAM is the methyl donor for COMT catalyzed reactions, allowing the inactivation of catechol estrogens.
Paper: Influence of Estrogenic Metabolic Pathway Genes Polymorphisms on Postmenopausal Breast Cancer Risk. Micaela Almeida, et al. Pharmaceuticals (Basel). 2021 Feb;14(2):94. PMC7910923, F1
Pathway figure: Metabolic pathway of Oestradiol
